Organism: Homo sapiens
Source: TRRUST v2
Content: regulatory links found by sentence-based text mining and checked by hand

Activated targets (19):
- BRS3 (bombesin receptor subtype 3): PMID 17355223
- CD82 (CD82 molecule): PMID 15580298
- CRABP2 (cellular retinoic acid binding protein 2): PMID 17187826
- CRYAB (crystallin alpha B): PMID 21556774
- DCBLD2 (discoidin, CUB and LCCL domain containing 2): PMID 22468095, 20525283
- ECM1 (extracellular matrix protein 1): PMID 17187826
- ETS1 (ETS proto-oncogene 1, transcription factor): PMID 1945412
- IGFBP5 (insulin like growth factor binding protein 5): PMID 7559606
- KISS1 (KiSS-1 metastasis suppressor): PMID 16260418
- KRT5 (keratin 5): PMID 12024040
- LNPEP (leucyl and cystinyl aminopeptidase): PMID 15894523
- NME3 (NME/NM23 nucleoside diphosphate kinase 3): PMID 9067290
- NR3C1 (nuclear receptor subfamily 3 group C member 1): PMID 7794935
- PRKCA (protein kinase C alpha): PMID 12269829
- PTEN (phosphatase and tensin homolog): PMID 18316341
- SLC19A1 (solute carrier family 19 member 1): PMID 12228234
- SULT1E1 (sulfotransferase family 1E member 1): PMID 17187826
- TAF7 (TATA-box binding protein associated factor 7): PMID 12364593
- VEGFA (vascular endothelial growth factor A): PMID 9049304, 11731421

Repressed targets (8):
- HSD17B1 (hydroxysteroid 17-beta dehydrogenase 1): PMID 9231796, 10419022
- BCL2 (BCL2 apoptosis regulator): PMID 16533807
- ACHE (acetylcholinesterase (Yt blood group)): PMID 7559515
- MUC4 (mucin 4, cell surface associated): PMID 17621592, 11418607
- HGF (hepatocyte growth factor): PMID 10860846
- HOXA4 (homeobox A4): PMID 8759021
- MCAM (melanoma cell adhesion molecule): PMID 20805990
- KLF12 (KLF transcription factor 12): PMID 10704285

Targets reported both ways (3):
- CDH1 (cadherin 1): PMID 17224907
- CDKN1A (cyclin dependent kinase inhibitor 1A): PMID 20805990, 11420667, 18955504, 21084835
- MMP9 (matrix metallopeptidase 9): PMID 17224907

Targets, direction not stated (41):
- ADM (adrenomedullin): PMID 10848972
- ADRA1A (adrenoceptor alpha 1A): PMID 10520459
- ADRA2B (adrenoceptor alpha 2B): PMID 15037199
- APP (amyloid beta precursor protein): PMID 17651731
- BACE1 (beta-secretase 1): PMID 15059977
- CCNB1 (cyclin B1): PMID 7739559
- CFTR (CF transmembrane conductance regulator): PMID 10652362
- CGA (glycoprotein hormones, alpha polypeptide): PMID 10648798
- CGB3 (chorionic gonadotropin subunit beta 3): PMID 10648798
- COL1A1 (collagen type I alpha 1 chain): PMID 10775443
- CRX (cone-rod homeobox): PMID 12408971
- CSH1 (chorionic somatomammotropin hormone 1): PMID 10715552
- CYP11A1 (cytochrome P450 family 11 subfamily A member 1): PMID 10446912
- DBH (dopamine beta-hydroxylase): PMID 11146001
- EGFR (epidermal growth factor receptor): PMID 8621697
- ERBB2 (erb-b2 receptor tyrosine kinase 2): PMID 10698518, 15870067, 18218085, 22577344
- F2R (coagulation factor II thrombin receptor): PMID 20805990
- FAS (Fas cell surface death receptor): PMID 7528667
- FOXA1 (forkhead box A1): PMID 22577344
- GALNT3 (polypeptide N-acetylgalactosaminyltransferase 3): PMID 10626815
- GAST (gastrin): PMID 2566164
- GPX4 (glutathione peroxidase 4): PMID 10428483
- GUSB (glucuronidase beta): PMID 15526106
- HIP1 (huntingtin interacting protein 1): PMID 11517213
- HMOX1 (heme oxygenase 1): PMID 8016102
- HTT (huntingtin): PMID 11483245
- IMPDH2 (inosine monophosphate dehydrogenase 2): PMID 7896827
- KIT (KIT proto-oncogene, receptor tyrosine kinase): PMID 20805990
- L1CAM (L1 cell adhesion molecule): PMID 12077189
- MMP2 (matrix metallopeptidase 2): PMID 10506168, 10589685, 19853299, 19939245, 20145123
- MPG (N-methylpurine DNA glycosylase): PMID 10563836
- OAT (ornithine aminotransferase): PMID 2373169
- PLAUR (plasminogen activator, urokinase receptor): PMID 17317820
- POLD2 (DNA polymerase delta 2, accessory subunit): PMID 10978529
- PTGS2 (prostaglandin-endoperoxide synthase 2): PMID 16423197
- PVR (PVR cell adhesion molecule): PMID 9880562
- SNAP91 (synaptosome associated protein 91): PMID 14532018
- SOD2 (superoxide dismutase 2): PMID 23500038
- SPRY2 (sprouty RTK signaling antagonist 2): PMID 14644509
- TH (tyrosine hydroxylase): PMID 11146001
- TIMP2 (TIMP metallopeptidase inhibitor 2): PMID 8810321

Transcription factor: TFAP2A (transcription factor AP-2 alpha)
